A compound

## Properties
* Formula: C6H9O7. Na
* Exact mass: 216.0246
* Mol weight: 216.12

## Classification
* Risk category of Japanese OTC drugs > Third-class OTC drugs > Inorganic and organic chemicals > Sodium glucuronate hydrate

This compound is Sodium glucuronate.
KEGG compound C13085

## Cross-references
* CAS: 14984-34-0
* PubChem: 585149
* NIKKAJI: J40.680E
